S-adenosylmethioninamine biosynthesis in Thermosipho africanus (strain TCF52B)

Class: Amine and polyamine biosynthesis

Sub-pathway: S-adenosylmethioninamine from S-adenosyl-L-methionine
Step 1 of 1: S-adenosylmethionine decarboxylase proenzyme, gene speH (THA_1404), UniProt B7ICX1, EC 4.1.1.50
  S-adenosyl-L-methionine + H(+) = S-adenosyl 3-(methylsulfanyl)propylamine + CO2 [RHEA:15981]
  Cofactors: pyruvate
  Evidence for the pathway: by sequence model
